AKR1C5P (Homo sapiens): relations recorded in Comparative Toxicogenomics Database

AKR1C5P is affected by S-(1,2-dichlorovinyl)-L-cysteine [PMID 35811015].